Peptidoglycan biosynthesis in Bacillus anthracis (strain A0248)

Class: Cell wall biogenesis

Member: D-alanine--D-alanine ligase, gene ddl (BAA_2673), UniProt C3PB71, EC 6.3.2.4
  2 D-alanine + ATP = D-alanyl-D-alanine + ADP + phosphate + H(+) [RHEA:11224]
  Cofactors: Mg(2+), Mn(2+)
  Location: Cytoplasm
  Evidence for the pathway: by sequence model
Member: Phospho-N-acetylmuramoyl-pentapeptide-transferase, gene mraY (BAA_4078), UniProt C3P683, EC 2.7.8.13
  UDP-N-acetyl-alpha-D-muramoyl-L-alanyl-gamma-D-glutamyl-meso-2,6-diaminopimeloyl-D-alanyl-D-alanine + di-trans,octa-cis-undecaprenyl phosphate = di-trans,octa-cis-undecaprenyl diphospho-N-acetyl-alpha-D-muramoyl-L-alanyl-D-glutamyl-meso-2,6-diaminopimeloyl-D-alanyl-D-alanine + UMP [RHEA:28386]
  Cofactors: Mg(2+)
  Location: Cell membrane; Multi-pass membrane protein
  Evidence for the pathway: by sequence model
Member: UDP-N-acetylmuramate--L-alanine ligase, gene murC (BAA_4948), UniProt C3PBF0, EC 6.3.2.8
  UDP-N-acetyl-alpha-D-muramate + L-alanine + ATP = UDP-N-acetyl-alpha-D-muramoyl-L-alanine + ADP + phosphate + H(+) [RHEA:23372]
  Location: Cytoplasm
  Evidence for the pathway: by sequence model
Member: UDP-N-acetylmuramoylalanine--D-glutamate ligase, gene murD (BAA_4077), UniProt C3P682, EC 6.3.2.9
  UDP-N-acetyl-alpha-D-muramoyl-L-alanine + D-glutamate + ATP = UDP-N-acetyl-alpha-D-muramoyl-L-alanyl-D-glutamate + ADP + phosphate + H(+) [RHEA:16429]
  Location: Cytoplasm
  Function: Cell wall formation. Catalyzes the addition of glutamate to the nucleotide precursor UDP-N-acetylmuramoyl-L-alanine (UMA).
  Evidence for the pathway: by sequence model
